Reaction: acyl-CoA:methylmalonyl-CoA C-acyltransferase (decarboxylating, oxoacyl- and enoyl-reducing)
KEGG reaction R05189

Equation:
Acyl-CoA + n Methylmalonyl-CoA + 2n NADPH + 2n H+ + Acyl-carrier protein <=> Multi-methyl-branched acyl-[acp] + (n+1) CoA + n CO2 + 2n NADP+ + n H2O

Compounds:
* H2O (C00001, H2O)
* NADPH (C00005, C21H30N7O17P3)
* NADP+ (C00006, C21H29N7O17P3)
* CoA (C00010, C21H36N7O16P3S)
* CO2 (C00011, CO2)
* Acyl-CoA (C00040, C22H35N7O17P3SR)
* H+ (C00080, H)
* Acyl-carrier protein (C00229, HSR)
* Methylmalonyl-CoA (C02557, C25H40N7O19P3S)
* Multi-methyl-branched acyl-[acp] (C21392)

Enzymes:
* mycocerosate synthase (EC 2.3.1.111)
* mycolipanoate synthase (EC 2.3.1.252)

Orthologs:
* mycocerosic acid synthase (mas, K11628)
* mycolipanoate synthase (pks3_4, K12432)

Comment:
* Acy-carrier protein is acp domain of the enzyme itself.
* mycocerosyl-[acp]-forming (ec 2.3.1.111, see R11450)
* mycolipanoyl-[acp]-forming (ec 2.3.1.252, see R11451)
